CAT (Homo sapiens): relations recorded in KEGG
These relations were computed from reaction records, so a cited paper may support only one of the underlying steps.

CAT catalyses a step that precedes the step catalysed by AGXT; ALDH1A1; BCAT2; DAO; GPX6; PIPOX; PNPO; PPOX; PRDX6; SARDH; TPO; XDH.